inner core oligosaccharide lipid A (cpd15489) in ModelSEED biochemistry

formula C145H255N2O74P4, charge -7, mass 3331.0

BiGG icolipa

Formed in:
- 3 H+ + dTDP-rhamnose + kdo-phospho-heptosyl-phospho-heptosyl-heptosyl-kdo2-lipidA <=> dTDP + inner core oligosaccharide lipid A (rxn09225)
Consumed in:
- UDP-glucose + inner core oligosaccharide lipid A <=> UDP + 5 H+ + glucosyl-inner core oligosaccharide lipid A (rxn08618)